OptFlux repository model iFap484: Amino Acids Transporter
Organism: Faecalibacterium prausnitzii
19 reactions and 22 genes.

reaction | equation | compartment | EC | gene rule | PMID
L-methionine transport via ABC system (periplasm) | ATP_C10H16N5O13P3 [cytosol] + H2O_H2O [cytosol] + L-Methionine_C5H11NO2S [extraorganism] -> ADP_C10H15N5O10P2 [cytosol] + H+ [cytosol] + Phosphate_H3O4P [cytosol] + L-Methionine_C5H11NO2S [cytosol] | several | - | FAEPRAA2165_03035 and FAEPRAA2165_03034 and FAEPRAA2165_01277 and FAEPRAA2165_01278 | -
L-threonine transport via ABC system (periplasm) | ATP_C10H16N5O13P3 [cytosol] + H2O_H2O [cytosol] + L-Threonine_C4H9NO3 [extraorganism] -> ADP_C10H15N5O10P2 [cytosol] + H+ [cytosol] + Phosphate_H3O4P [cytosol] + L-Threonine_C4H9NO3 [cytosol] | several | - | FAEPRAA2165_01072 and FAEPRAA2165_01071 and FAEPRAA2165_01070 and FAEPRAA2165_01069 and FAEPRAA2165_01068 | -
L-threonine  via sodium symport (periplasm) | L-Threonine_C4H9NO3 [extraorganism] + Sodium_Na [extraorganism] -> L-Threonine_C4H9NO3 [cytosol] + Sodium_Na [cytosol] | several | - | FAEPRAA2165_00041 | -
Na+/Proline-L symporter (periplasm) | Sodium_Na [extraorganism] + L-Proline_C5H9NO2 [extraorganism] -> Sodium_Na [cytosol] + L-Proline_C5H9NO2 [cytosol] | several | - | FAEPRAA2165_02752 | -
L-alanine transport in via proton symport (periplasm) | H+ [extraorganism] + L-Alanine_C3H7NO2 [extraorganism] -> H+ [cytosol] + L-Alanine_C3H7NO2 [cytosol] | several | - | FAEPRAA2165_00412 and FAEPRAA2165_02611 | -
L-alanine transport in via sodium symport (periplasm) | Sodium_Na [extraorganism] + L-Alanine_C3H7NO2 [extraorganism] -> Sodium_Na [cytosol] + L-Alanine_C3H7NO2 [cytosol] | several | - | FAEPRAA2165_00412 and FAEPRAA2165_02611 | -
L-serine via sodium symport (periplasm) | Sodium_Na [extraorganism] + L-Serine_C3H7NO3 [extraorganism] -> Sodium_Na [cytosol] + L-Serine_C3H7NO3 [cytosol] | several | - | FAEPRAA2165_00041 | -
L-tyrosine transport in via sodium symport (periplasm) | Sodium_Na [extraorganism] + L-Tyrosine_C9H11NO3 [extraorganism] -> Sodium_Na [cytosol] + L-Tyrosine_C9H11NO3 [cytosol] | several | - | FAEPRAA2165_02628 | -
L-glutamine transport via ABC system (periplasm) | ATP_C10H16N5O13P3 [cytosol] + H2O_H2O [cytosol] + L-Glutamine_C5H10N2O3 [extraorganism] -> ADP_C10H15N5O10P2 [cytosol] + H+ [cytosol] + Phosphate_H3O4P [cytosol] + L-Glutamine_C5H10N2O3 [cytosol] | several | 3.6.3.21 | FAEPRAA2165_03088 and FAEPRAA2165_03087 | -
L-cysteine uptake via ABC system (periplasm) | ATP_C10H16N5O13P3 [cytosol] + H2O_H2O [cytosol] + L-Cysteine_C3H7NO2S [extraorganism] -> ADP_C10H15N5O10P2 [cytosol] + H+ [cytosol] + Phosphate_H3O4P [cytosol] + L-Cysteine_C3H7NO2S [cytosol] | several | 3.6.3.21 | FAEPRAA2165_01220 and FAEPRAA2165_01218 and FAEPRAA2165_03374 | -
glycine transport in via sodium symport (periplasm) | Sodium_Na [extraorganism] + Glycine_C2H5NO2 [extraorganism] -> Sodium_Na [cytosol] + Glycine_C2H5NO2 [cytosol] | several | - | FAEPRAA2165_00412 and FAEPRAA2165_02611 | -
L-Tryptophan transport in via sodium symport (periplasm) | ATP_C10H16N5O13P3 [cytosol] + H2O_H2O [cytosol] + L-Tryptophan_C11H12N2O2 [extraorganism] -> ADP_C10H15N5O10P2 [cytosol] + H+ [cytosol] + Phosphate_H3O4P [cytosol] + L-Tryptophan_C11H12N2O2 [cytosol] | several | - | FAEPRAA2165_03445 | -
L-valine transport via ABC system (periplasm) | ATP_C10H16N5O13P3 [cytosol] + H2O_H2O [cytosol] + L-Valine_C5H11NO2 [extraorganism] -> ADP_C10H15N5O10P2 [cytosol] + H+ [cytosol] + Phosphate_H3O4P [cytosol] + L-Valine_C5H11NO2 [cytosol] | several | - | FAEPRAA2165_01072 and FAEPRAA2165_01071 and FAEPRAA2165_01070 and FAEPRAA2165_01069 and FAEPRAA2165_01072 and FAEPRAA2165_01068 and FAEPRAA2165_01069 | -
L-valine transport via ABC system (periplasm) | H+ [extraorganism] + L-Valine_C5H11NO2 [cytosol] -> H+ [cytosol] + L-Valine_C5H11NO2 [extraorganism] | several | - | FAEPRAA2165_02753 and FAEPRAA2165_02754 | -
L-isoleucine transport via ABC system (periplasm) | ATP_C10H16N5O13P3 [cytosol] + H2O_H2O [cytosol] + L-Isoleucine_C6H13NO2 [extraorganism] -> ADP_C10H15N5O10P2 [cytosol] + H+ [cytosol] + Phosphate_H3O4P [cytosol] + L-Isoleucine_C6H13NO2 [cytosol] | several | - | FAEPRAA2165_01072 and FAEPRAA2165_01071 and FAEPRAA2165_01070 and FAEPRAA2165_01069 and FAEPRAA2165_01072 and FAEPRAA2165_01068 and FAEPRAA2165_01069 | -
L-isoleucine transport via ABC system (periplasm) | H+ [extraorganism] + L-Isoleucine_C6H13NO2 [cytosol] -> H+ [cytosol] + L-Isoleucine_C6H13NO2 [extraorganism] | several | - | FAEPRAA2165_02753 and FAEPRAA2165_02754 | -
L-leucine transport via ABC system (periplasm) | ATP_C10H16N5O13P3 [cytosol] + H2O_H2O [cytosol] + L-Leucine_C6H13NO2 [extraorganism] -> ADP_C10H15N5O10P2 [cytosol] + H+ [cytosol] + Phosphate_H3O4P [cytosol] + L-Leucine_C6H13NO2 [cytosol] | several | - | FAEPRAA2165_01072 and FAEPRAA2165_01071 and FAEPRAA2165_01070 and FAEPRAA2165_01069 and FAEPRAA2165_01072 and FAEPRAA2165_01068 and FAEPRAA2165_01069 | -
L-leucine transport via ABC system (periplasm) | H+ [extraorganism] + L-Leucine_C6H13NO2 [cytosol] -> H+ [cytosol] + L-Leucine_C6H13NO2 [extraorganism] | several | - | FAEPRAA2165_02753 and FAEPRAA2165_02754 | -
Boundary reactions, boundary, both ways: L-Tyrosine_C9H11NO3.

Genes: FAEPRAA2165_03035, FAEPRAA2165_03034, FAEPRAA2165_01277, FAEPRAA2165_01278, FAEPRAA2165_01072, FAEPRAA2165_01071, FAEPRAA2165_01070, FAEPRAA2165_01069, FAEPRAA2165_01068, FAEPRAA2165_02753, FAEPRAA2165_02754, FAEPRAA2165_00041, FAEPRAA2165_02752, FAEPRAA2165_00412, FAEPRAA2165_02611, FAEPRAA2165_02628, FAEPRAA2165_03088, FAEPRAA2165_03087, FAEPRAA2165_01220, FAEPRAA2165_01218, FAEPRAA2165_03374, FAEPRAA2165_03445